Left side:
- N-tetradecanoylsphing-4-enine [N-tetradecanoylsphingosine] (inside): CHEBI:72957; formula C32H63NO3, charge 0; SMILES CCCCCCCCCCCCC/C=C/[C@@H](O)[C@H](CO)NC(=O)CCCCCCCCCCCCC
Right side:
- N-tetradecanoylsphing-4-enine [N-tetradecanoylsphingosine] (outside): CHEBI:72957; formula C32H63NO3, charge 0; SMILES CCCCCCCCCCCCC/C=C/[C@@H](O)[C@H](CO)NC(=O)CCCCCCCCCCCCC
Reaction SMILES (left to right): CCCCCCCCCCCCC/C=C/[C@@H](O)[C@H](CO)NC(=O)CCCCCCCCCCCCC>>CCCCCCCCCCCCC/C=C/[C@@H](O)[C@H](CO)NC(=O)CCCCCCCCCCCCC
Status: approved, transport across a membrane, chemically balanced.

Enzymes curated in Swiss-Prot (5 proteins, 5 organisms):
- Homo sapiens (Human): CERT1, Ceramide transfer protein (Q9Y5P4; experimental; PMID:15596449)
- Bos taurus (Bovine): CERT1, Ceramide transfer protein (Q9GKI7; by similarity)
- Cricetulus griseus (Chinese hamster) (Cricetulus barabensis griseus): CERT1, Ceramide transfer protein (Q6VVX2; by similarity)
- Mus musculus (Mouse): Cert1, Ceramide transfer protein (Q9EQG9; by similarity)
- Pongo abelii (Sumatran orangutan) (Pongo pygmaeus abelii): CERT1, Ceramide transfer protein (Q5R6M6; by similarity)

Literature: PMID:15596449

These participants make up RHEA:85987: N-tetradecanoylsphing-4-enine(in) = N-tetradecanoylsphing-4-enine(out)
Specific form of: an N-acylsphing-4-enine(in) = an N-acylsphing-4-enine(out) (RHEA:76987)
